Pathway figure: Abnormal metabolic pathways
Paper: Systematic Proteome and Lysine Succinylome Analysis Reveals Enhanced Cell Migration by Hyposuccinylation in Esophageal Squamous Cell Carcinoma. Zhenchang Guo, et al. Mol Cell Proteomics. 2021;20:100053. PMC7970140, F2
Text mining of the figure suggests these Homo sapiens genes: FASN, LDHA, HK2, LDHB, ENO1, ACLY, PKM, IDH1, PGM1, GPI, PGM2, PDHA1, DLD, GLS, PFKP, PC, GAPDH, ACO2, PCK2, PFKL, ME2, CS, IDH2, GLUD1, ALDOC, MDH2, GOT2, TPI1, ASNS, ALDOA, OGDH, FH, SDHA, SUCLG2, SDHB, SLC16A3
Text mining of the figure suggests these Mus musculus genes: Acc, Fasn, Ldha, Hk2, Ldhb, Eno1, Acly, Pkm, Idh1, Pgm1, Pdha1, Dld, Gls, Pfkp, pc, Gapdh, Aco2, Pck2, Pfkl, Me2, Cs, Idh2, Glud1, Aldoc, Mdh2, Got2, Tpi1, Asns, Aldoa, Ogdh, fh, Sdha, Suclg2, Sdhb, Slc16a3

Caption: Abnormal metabolic pathways. Proteins, PTMs, and metabolites were described with different shapes. The red color represents upregulated while the green representative downregulated. A majority of the proteins in glycolysis pathway were upregulated, and most of the lysine succinylation were downregulated in TCA pathway.
